Automatic matches of the figure's words to Homo sapiens gene names (unchecked): PTEN, TSC2, TSC1, PDK1, RICTOR, CTNNB1, LRP6, LRP5
Automatic matches of the figure's words to Mus musculus gene names (unchecked): ras, Pten, Tsc2, Tsc1, Mtor, Pdk1, Rictor, Ctnnb1, Lrp6, Lrp5

Caption: The pathway convergence between PI3K and GSK3 signaling axis.
Paper: Decrypting a path based approach for identifying the interplay between PI3K and GSK3 signaling cascade from the perspective of cancer. Abhijit Das, et al. Genes Dis. 2022 Jul;9(4):868-888. PMC9170611, F4
Pathway figure: Decrypting a path based approach for identifying the interplay between PI3K and GSK3 signaling cascade from the perspective of cancer
